a CoxE protein (cpd48679) in ModelSEED biochemistry

MetaCyc CoxE

Formed in:
- L-Cysteine-Desulfurases + cytidylyl molybdenum cofactor (sulfo-dioxo) + CoxE-[CoxF-Cu+] <=> cytidylyl copper-molybdenum cofactor + a CoxE protein + a CoxF protein (rxn58138)
Consumed in:
- a CoxE protein + [CoxF]-bound-Cu2+ <=> CoxE-[CoxF-Cu2+] (rxn59377)